Reaction: Fatty-Acids (MNXM728578) = Glycosphingolipids (MNXM738136) + H2O (WATER)
Not balanced or not checked.
Compounds:
- Fatty-Acids (MNXM728578; seedM:cpd27058), CHO2*, charge 0, SMILES [*]C(=O)O[H]
- Glycosphingolipids (MNXM738136; seedM:cpd27190), C4H6NO3*3, charge 0, SMILES [*]OC[C@H](NC([*])=O)[C@@H]([*])O
- H2O (WATER; mnx:WATER), H2O, charge 0, SMILES [H]O[H]

The same reaction in each source database:
- ModelSEED: H2O + Glycosphingolipids = Fatty-Acids

Names: glycosphingolipid deacylase
EC numbers: 3.5.1.69 (glycosphingolipid deacylase)
Source identifiers: ModelSEED rxn43112
MetaNetX MNXR184973
